Category: L6 tetraspanin
Organism: Homo sapiens
Source: UniProt family, family

Members (6):
TM4SF1, TM4SF18, TM4SF19, TM4SF20, TM4SF4, TM4SF5